Caption: In this study we examine the levels of PI3K, mTOR and phosphorylated Protein S6 as indicators of cellular response to PI3K/mTOR inhibition.
Paper: Alteration of Cellular Behavior and Response to PI3K Pathway Inhibition by Culture in 3D Collagen Gels. Brian Fallica, et al. PLoS One. 2012;7(10):e48024. PMC3479126, F1
Pathway figure: Alteration of Cellular Behavior and Response to PI3K Pathway Inhibition by Culture in 3D Collagen Gels
